# rpsU to yqeY operon

Organism: Bacillus subtilis 168
Source: SubtiWiki

Genes in order:
1. rpsU (BSU_25410): ribosomal protein S21 (bS21)
2. yqeY (BSU_25400): unknown
